Curated chemical-gene interactions, Comparative Toxicogenomics Database
Organism: Homo sapiens

Effects on cell and tissue processes:
- the compound results in increased membrane lipid catabolic process, in Kidney Tubules, Proximal, Cells, Cultured (PMID 12087566)

Compound: ferric gluconate (MeSH C035552)
